Organism: Brucella suis (strain ATCC 23445 / NCTC 10510)

Member: Ureidoglycolate lyase, gene allA (BSUIS_A0535), UniProt B0CKJ0, EC 4.3.2.3
  (S)-ureidoglycolate = urea + glyoxylate [RHEA:11304]
  Cofactors: Ni(2+)
  Evidence for the pathway: by sequence model

Pathway: (S)-allantoin degradation (nitrogen metabolism) in Brucella suis (strain ATCC 23445 / NCTC 10510).
